A KEGG ortholog group

Functional classification
- KEGG Orthology (KO) > Brite Hierarchies > Protein families: metabolism > Peptidases and inhibitors
- Enzymes > 3. Hydrolases > 3.4  Acting on peptide bonds (peptidases) > 3.4.23  Aspartic endopeptidases > 3.4.23.32  this ortholog
- Enzymes > 3. Hydrolases > 3.4  Acting on peptide bonds (peptidases) > 3.4.26  Glutamic endopeptidases > 3.4.26.2  scytalidoglutamic peptidase
- Peptidases and inhibitors > Glutamic peptidases > Family G1

Name of this ortholog: scytalidopepsin B
KEGG ortholog K20743
Symbol: SGP
EC: 3.4.23.32, 3.4.26.2

References
- Oda N et al. Nucleotide sequence of the gene encoding the precursor protein of pepstatin insensitive acid protease B, scytalidopepsin B, from Scytalidium lignicolum. Biosci Biotechnol Biochem 62:1637-9 (1998) PMID:9757573
- Fujinaga M et al. The molecular structure and catalytic mechanism of a novel carboxyl peptidase from Scytalidium lignicolum. Proc Natl Acad Sci U S A 101:3364-9 (2004) doi:10.1073/pnas.0400246101
